MNXR175309: NADPH-linked aquacobalamin reductase

Reaction: 2 Vitamin B12r (MNXM1104738) + NADP(+) (MNXM5) = 2 Aquacobalamin (MNXM1106043) + NADPH (MNXM738702)
Not balanced or not checked.
Compounds:
- Vitamin B12r (MNXM1104738; seedM:cpd00423), C62H87CoN13O14P, charge -1, SMILES CC1=C(C)C=C2C(=C1)N1C=[N+]2[C@H]2O[C@H](CO)[C@@H](OP(=O)([O-])O[C@H](C)CNC(=O)CC[C@@]3(C)C4=C(C)C5=[N+]6C(=CC7=C(CCC(N)=O)[C@](C)(CC(N)=O)C8=C(C)C9=[N+]%10[C@@](C)([C@@H]([C@@H]3CC(N)=O)N4[Co-3]16%10N78)[C@@](C)(CC(N)=O)[C@@H]9CCC(N)=O)C(C)(C)[C@@H]5CCC(N)=O)[C@H]2O
- NADP(+) (MNXM5; chebi:58349), C21H25N7O17P3, charge -3, SMILES NC(=O)C1=CC=C[N+]([C@@H]2O[C@H](COP(=O)([O-])OP(=O)([O-])OC[C@H]3O[C@@H](N4C=NC5=C4N=CN=C5N)[C@H](OP(=O)([O-])[O-])[C@@H]3O)[C@@H](O)[C@H]2O)=C1
- Aquacobalamin (MNXM1106043; seedM:cpd00730), C62H89CoN13O15P, charge 0, SMILES CC1=C(C)C=C2C(=C1)N1C=[N+]2[C@H]2O[C@H](CO)[C@@H](OP(=O)([O-])O[C@H](C)CNC(=O)CC[C@@]3(C)C4=C(C)C5=C(CCC(N)=O)C(C)(C)C6=CC7=C(CCC(N)=O)[C@](C)(CC(N)=O)C8=C(C)C9=C(CCC(N)=O)[C@](C)(CC(N)=O)[C@]%10(C)[C@@H]([C@@H]3CC(N)=O)[NH+]4[Co-3]1(O)(N9%10)([NH+]65)[NH+]78)[C@H]2O
- NADPH (MNXM738702; chebi:57783), C21H26N7O17P3, charge -4, SMILES NC(=O)C1=CN([C@@H]2O[C@H](COP(=O)([O-])OP(=O)([O-])OC[C@H]3O[C@@H](N4C=NC5=C4N=CN=C5N)[C@H](OP(=O)([O-])[O-])[C@@H]3O)[C@@H](O)[C@H]2O)C=CC1
EC numbers: 1.16.1.5 (Deleted entry)

The same reaction in each source database:
- ModelSEED rxn19172 (NADPH-linked aquacobalamin reductase; AQUACOBALAMIN-REDUCTASE-NADPH-RXN.c; NADPH2:aquacob(III)alamin oxidoreductase; aquacobalamin (reduced nicotinamide adenine dinucleotide phosphate) reductase; aquacobalamin reductase (NADPH); cob(II)alamin:NADP+ oxidoreductase): NADP + 2 Vitamin B12r = NADPH + 2 Aquacobalamin
